Candidate Homo sapiens genes, from OCR of the figure and alias matching: APAF1, MDM2, FAS, BAX, CDK1, E2F1, CDK2, CDK4

Caption: Crosstalk of cell cycle and p53 pathway. p53 activity is under the direct control of MDM2. When the MDM2-p53 interaction is interrupted via stress signals or specific MDM2 inhibitors, p53 accumulates and activates its direct transcriptional targets, resulting in protein production: p21 involved in cell cycle arrest; PUMA, NOXA, BAX, BAK involved in the intrinsic apoptotic pathway; DR4 and FAS involved in the extrinsic apoptotic pathway; MDM2, WIP1 involved in p53 feedback regulation and many others participating in DNA repair, cell metabolism, autophagy, and translational control. Cell cycle progression is controlled by p53 activity mainly via p21 protein, which associates with and inactivates CDK/cyclin complexes and blocks cell cycle progression. CDK4/6 with cyclin D/E controls the activity of RB and E2F1. When RB is hyperphosphorylated, it is released from binding to E2F1, and E2F1 then activates its transcriptional program, leading to cell cycle progression
Paper: Resistance mechanisms to inhibitors of p53-MDM2 interactions in cancer therapy: can we overcome them?. Lucia Haronikova, et al. Cell Mol Biol Lett. 2021;26:53. PMC8903693, F4
Pathway figure: Resistance mechanisms to inhibitors of p53-MDM2 interactions in cancer therapy: can we overcome them?
